MNXR198811: coenzyme gamma-F420-2:alpha-L-glutamate ligase

Reaction: oxidized coenzyme F420-2 + ATP + L-glutamate = oxidized coenzyme alpha-F420-3 + H(+) + ADP + phosphate
Mass and charge balanced.
Compounds:
- oxidized coenzyme F420-2 (MNXM1364226; chebi:57922), C29H31N5O18P, charge -5, SMILES C[C@H](OP(=O)([O-])OC[C@@H](O)[C@@H](O)[C@@H](O)CN1C2=CC(O)=CC=C2C=C2C(=O)[N-]C(=O)N=C21)C(=O)N[C@@H](CCC(=O)N[C@@H](CCC(=O)[O-])C(=O)[O-])C(=O)[O-]
- ATP (MNXM3; chebi:30616), C10H12N5O13P3, charge -4, SMILES NC1=NC=NC2=C1N=CN2[C@@H]1O[C@H](COP(=O)([O-])OP(=O)([O-])OP(=O)([O-])[O-])[C@@H](O)[C@H]1O
- L-glutamate (MNXM741173; chebi:29985), C5H8NO4, charge -1, SMILES [NH3+][C@@H](CCC(=O)[O-])C(=O)[O-]
- oxidized coenzyme alpha-F420-3 (MNXM1364265; chebi:59923), C34H37N6O21P, charge -6, SMILES C[C@H](OP(=O)([O-])OC[C@@H](O)[C@@H](O)[C@@H](O)CN1C2=CC(O)=CC=C2C=C2C(=O)[N-]C(=O)N=C21)C(=O)N[C@@H](CCC(=O)N[C@@H](CCC(=O)N[C@@H](CCC(=O)[O-])C(=O)[O-])C(=O)[O-])C(=O)[O-]
- H(+) (MNXM1; mnx:PROTON), H, charge 1, SMILES [H+]
- ADP (MNXM40333; chebi:456216), C10H12N5O10P2, charge -3, SMILES NC1=NC=NC2=C1N=CN2[C@@H]1O[C@H](COP(=O)([O-])OP(=O)([O-])[O-])[C@@H](O)[C@H]1O
- phosphate (MNXM9; chebi:43474), HO4P, charge -2, SMILES [H]OP(=O)([O-])[O-]
EC numbers: 6.3.2.32 (coenzyme gamma-F420-2:alpha-L-glutamate ligase)

The same reaction in each source database:
- Rhea 42332: oxidized coenzyme F420-2 + L-glutamate + ATP = oxidized coenzyme alpha-F420-3 + ADP + phosphate + H(+)
